# KLK3-SERPINA1 complex

Organism: Homo sapiens
Source: CORUM
Cell line: prostate carcinoma serum
Purification: molecular sieving
Reference: PMID 1703033

Subunits (2):
- SERPINA1 (serpin family A member 1): Alpha-1-antitrypsin
- KLK3 (kallikrein related peptidase 3): Prostate-specific antigen

Synonyms: Prostate-specific antigen-(alpha)1-antichymotrypsin complex
Functions: cellular response to tumor cell
Disease: A complex between prostate-specific antigen (PSA) and the protease inhibitor alpha 1-antichymotrypsin was observed in serum of patients with prostatic cancer and very high levels of PSA. The proportion of this complex is higher in patients with prostatic cancer than in those with benign prostatic hyperplasia.
